MNXR185636: reaction in the MetaNetX namespace

Reaction: 1-phenylpropan-2-amine + Reduced flavin + O2 = 4-(2-aminopropyl)phenol + Flavin + H2O
Not balanced or not checked.

The same reaction in each source database:
- ModelSEED rxn44275: O2 + Amphetamine + Reduced flavin = H2O + H+ + Flavin + 4-hydroxyamphetamine
